Reaction: D-mannose + (alpha-D-mannosyl)7-beta-D-mannosyl-diacetylchitobiosyl-L-asparagine, isoform A (protein) = (alpha-D-mannosyl)8-beta-D-mannosyl-diacetylchitobiosyl-L-asparagine (protein) + H2O
Not balanced or not checked.
Compounds:
- D-mannose (MNXM1364107; chebi:4208), C6H12O6, charge 0, SMILES OC[C@H]1OC(O)[C@@H](O)[C@@H](O)[C@@H]1O
- (alpha-D-mannosyl)7-beta-D-mannosyl-diacetylchitobiosyl-L-asparagine, isoform A (protein) (MNXM5382; biggM:m7masnA)
- (alpha-D-mannosyl)8-beta-D-mannosyl-diacetylchitobiosyl-L-asparagine (protein) (MNXM6015; biggM:m8masn)
- H2O (WATER; mnx:WATER), H2O, charge 0, SMILES [H]O[H]

The same reaction in each source database:
- BiGG: (alpha-D-mannosyl)7-beta-D-mannosyl-diacetylchitobiosyl-L-asparagine, isoform A (protein) + D-Mannose = H2O H2O + (alpha-D-mannosyl)8-beta-D-mannosyl-diacetylchitobiosyl-L-asparagine (protein)

Names: Mannosyl-oligosaccharide 1,2-alpha-mannosidase, Golgi apparatus

Source identifiers: BiGG MM8Ag
MetaNetX MNXR101651
